# glutathione disulfide:2,6-dichlorohydroquinone (chlorinating)
KEGG reaction R05403

## Equation
2,3,6-Trichlorohydroquinone + 2 Glutathione <=> 2,6-Dichlorohydroquinone + Glutathione disulfide + Hydrochloric acid

## Compounds
Glutathione (C00051, C10H17N3O6S)
Glutathione disulfide (C00127, C20H32N6O12S2)
Hydrochloric acid (C01327, HCl)
2,6-Dichlorohydroquinone (C07097, C6H4Cl2O2)
2,3,6-Trichlorohydroquinone (C07099, C6H3Cl3O2)

## Substrate-product pairs
Glutathione / Glutathione disulfide (RC00011)
2,6-Dichlorohydroquinone / 2,3,6-Trichlorohydroquinone (RC01363)

## Pathways
Chlorocyclohexane and chlorobenzene degradation (map00361)
Metabolic pathways (map01100)
Microbial metabolism in diverse environments (map01120)

## Enzymes
tetrachlorohydroquinone reductive dehalogenase (EC 1.21.4.5)

## Orthologs
tetrachlorohydroquinone reductive dehalogenase (pcpC, K15241)

## Comment
tetrachloro-p-hyrodoquinone reductive dehalogenase, PcpC

## Cross-references
RHEA: 56835
